Organism: Aspergillus terreus (strain NIH 2624 / FGSC A1156)

Member: Adenylyltransferase and sulfurtransferase uba4, gene uba4, UniProt Q0CFD4, EC 2.7.7.80, 2.8.1.11
  [molybdopterin-synthase sulfur-carrier protein]-C-terminal Gly-Gly + ATP + H(+) = [molybdopterin-synthase sulfur-carrier protein]-C-terminal Gly-Gly-AMP + diphosphate [RHEA:43616]
  [molybdopterin-synthase sulfur-carrier protein]-C-terminal Gly-Gly-AMP + S-sulfanyl-L-cysteinyl-[cysteine desulfurase] + AH2 = [molybdopterin-synthase sulfur-carrier protein]-C-terminal-Gly-aminoethanethioate + L-cysteinyl-[cysteine desulfurase] + A + AMP + 2 H(+) [RHEA:48612]
  Cofactors: Zn(2+)
  Location: Cytoplasm, cytosol
  Evidence for the pathway: by sequence model

Pathway: 5-methoxycarbonylmethyl-2-thiouridine-tRNA biosynthesis (trna modification) in Aspergillus terreus (strain NIH 2624 / FGSC A1156).
